Pathway figure: Cysteine as a Multifaceted Player in Kidney, the Cysteine-Related Thiolome and Its Implications for Precision Medicine
Paper: Cysteine as a Multifaceted Player in Kidney, the Cysteine-Related Thiolome and Its Implications for Precision Medicine. Maria João Correia, et al. Molecules. 2022 Feb;27(4):1416. PMC8874463, F5

Caption: Cysteine metabolism as a source for biomass and bioenergetics. Cys catabolism generates several intermediates that are involved in several metabolic pathways. Through the action of CSE or MST and CAT, besides generating H2S, Cys generates pyruvate, which can supply the TCA cycle and consequently contribute to energy production. Pyruvate can also be converted into alanine and lactate. The products of Cys metabolism can also be deviated to the PPP, which is involved in both nucleotide and amino acid synthesis. In the kidney, the main source of energy is fatty acid β-oxidation, and since the pyruvate resulting from Cys catabolism can also originate acetyl-coA, this suggest Cys as an alternative acetyl-CoA supplier for oxidative phosphorylation and fatty acid synthesis. AA: amino acid; CAT: cysteine aminotransferase; CBS: cystathionine β-synthase; CoA: coenzyme A; CoQ10: coenzyme Q10; CSE: cystathionine γ-lyase; Cys: cysteine; Cyt c: cytochrome c; H2S: hydrogen sulfide; MST: 3-mercapto-pyruvate sulfurtransferase; PPP: pentose phosphate pathway; TCA: tricarboxylic acid. Created with Biorender.com; accessed on 22 January 2022.
